PMS1 (SGD:S000005026)
Organism: Saccharomyces cerevisiae S288C
Type: Gene Ontology causal activity model

Annotated activities:
- PMS1 has ATP binding [mutant phenotype: PMID 10938116]
- PMS1 has ATP hydrolysis activity [direct assay: PMID 11717305]
- PMS1 acts in meiotic mismatch repair [mutant phenotype: PMID 16702432]
- PMS1 acts in mismatch repair [mutant phenotype: PMID 2685551]
- PMS1 has zinc ion binding [automatically integrated combinatorial: PMID 30358795]
Other statements:
- PMS1 (contributes to DNA insertion or deletion binding) [direct assay: PMID 9368761]
- PMS1 (contributes to dinucleotide insertion or deletion binding) [direct assay: PMID 9368761]
- PMS1 (contributes to double-stranded DNA binding) [direct assay: PMID 11575920]
- PMS1 (contributes to heteroduplex DNA loop binding) [direct assay: PMID 9368761]
- PMS1 (contributes to single-stranded DNA binding) [direct assay: PMID 11575920]
- PMS1 (located in cytoplasm) [high throughput direct assay: PMID 14562095]
- PMS1 (located in nucleus) [high throughput direct assay: PMID 14562095]
- PMS1 (part of MutLalpha complex) [physical interaction: PMID 8066446]